Mechanistic Pathway (Route A or B) for the Synthesis of 12-(Benzo­­[1,3]­dioxol-5-yl)-tetrahydrobenzo­­acridin-11-one 18a
Chitosan-ZnO Nanocomposite
Nanocatalyst for the Synthesis
of 12-Azatetraphene-8-one and 7‑Azatetraphene-11-one Derivatives
via Unsymmetrical Hantzsch-Like Reactions. Hend H. Mohamed, et al. ACS Omega. 2025 Sep 29;10(40). PMC12529390, F6

Mechanistic Pathway (Route A or B) for the Synthesis of 12-(Benzo­[d]­[1,3]­dioxol-5-yl)-tetrahydrobenzo­[a]­acridin-11-one 18a
